Enhancing the Production of Pinene in Escherichia coli by Using a Combination of Shotgun, Product-Tolerance and I-SceI Cleavage Systems
Enhancing the Production of Pinene in Escherichia coli by Using a Combination of Shotgun, Product-Tolerance and I-SceI Cleavage Systems. Ming-Yue Huang, et al. Biology (Basel). 2022 Oct;11(10):1484. PMC9598909, F1

Schematic diagram of the synthesis pathway of pinene. G3P: glyceraldehyde 3-phosphate; Dxs: DXP synthase; DXP: 1-deoxy-D-xylulose-5-phosphate; Dxr: 1-deoxy-D-xylulose 5-phosphate reductoisomerase; MEP: 2-C-methyl-D-erythritol-4-phosphate; IspD: 2-C-methyl-D-erythritol 4-phosphate cytidylyltransferase; CDP-ME: 4-diphosphocytidyl-2-C-methyl-D-erythritol; IspE: 4-diphosphocytidyl-2-C-methyl-D-erythritol kinase; CDP-MEP: 4-diphosphocytidyl-2-Cmethyl-D-erythritol-2-phosphate; IspF: 2-C-methyl-D-erythritol 2,4-cyclodiphosphate synthase; cMEPP: 2-C-methyl-D-erythritol-2,4-cyclodiphosphate; IspG: (E)-4-hydroxy-3-methylbut-2-enyl-diphosphate synthase; HMBPP: 4-hydroxy-3-mehtyl-butenyl 1-diphosphate; IspH: 4-hydroxy-3-methylbut-2-en-1-yldiphosphate reductase; DMAPP: dimethylallyl diphosphate; AtoB: acetoacetyl-CoA thiolase; HMGS: HMG-CoA synthase; HMG-CoA: 3-hydroxy-3-methyl-glutaryl-CoA; HMGR: HMG-CoA reductase; MVK: mevalonate kinase; Mev-P: mevalonate 5-phosphate; PMK: phosphomevalonate kinase; Mev-PP: mevalonate diphosphate; PMD: mevalonate diphosphate decarboxylase; IPP: isopentenyl diphosphate; GPPS: geranyl diphosphate synthase; GPP: geranyl diphosphate. Idi: isopentenyl-diphosphate isomerase; PS: pinene synthase.
